Porphyrin metabolism (PW000936)

Organism: Escherichia coli K-12 MG1655
Source: ECMDB

Proteins:
Catalase HPII (katE, b1732, P21179); Coproporphyrinogen-III oxidase, aerobic (hemF, b2436, P36553); Delta-aminolevulinic acid dehydratase (hemB, b0369, P0ACB2); Ferrochelatase (hemH, b0475, P23871); Glutamate-1-semialdehyde 2,1-aminomutase (hemL, b0154, P23893); Glutamate/aspartate periplasmic-binding protein (gltI, b0655, P37902); Glutamate/aspartate transport ATP-binding protein gltL (gltL, b0652, P0AAG3); Glutamate/aspartate transport system permease protein gltJ (gltJ, b0654, P0AER3); Glutamate/aspartate transport system permease protein gltK (gltK, b0653, P0AER5); Glutamyl-tRNA reductase (hemA, b1210, P0A6X1); Glutamyl-tRNA synthetase (gltX, b2400, P04805); Oxygen-independent coproporphyrinogen-III oxidase (hemN, b3867, P32131); Porphobilinogen deaminase (hemC, b3805, P06983); Protoheme IX farnesyltransferase (cyoE, b0428, P0AEA5); Proton glutamate symport protein (gltP, b4077, P21345); Protoporphyrinogen oxidase (hemG, b3850, P0ACB4); Siroheme synthase (cysG, b3368, P0AEA8); Sodium/glutamate symport carrier protein (gltS, b3653, P0AER8); Uroporphyrinogen decarboxylase (hemE, b3997, P29680); Uroporphyrinogen-III synthase (hemD, b3804, P09126)

Metabolites:
(S)-4-Amino-5-oxopentanoate; 5'-Deoxyadenosine; 5-Aminolevulinic acid; ADP; Adenosine monophosphate; Adenosine triphosphate; Ammonium; Carbon dioxide; Coproporphyrinogen I; Coproporphyrinogen III; Farnesyl pyrophosphate; Flavin Mononucleotide; Heme D; Heme O; Hydrogen ion; Hydrogen peroxide; Hydroxymethylbilane; Iron; L-Glutamate; L-Methionine; Magnesium; Manganese; Menaquinol 6; NAD; NADH; NADP; NADPH; Oxygen; Phosphate; Porphobilinogen; Precorrin 2; Precorrin-1; Protoporphyrin IX; Protoporphyrinogen IX; Pyridoxal 5'-phosphate; Pyrophosphate; S-Adenosylhomocysteine; Siroheme; Sirohydrochlorin; Sodium; Uroporphyrinogen I; Uroporphyrinogen III; Water; Zinc; ferroheme b

Reactions of these enzymes among the pathway's metabolites:
1. 2 Hydrogen peroxide => Oxygen + 2 Water (PMID 22102590); enzyme: Catalase HPII (katE)
2. ferroheme b + Hydrogen peroxide => Heme D; enzyme: Catalase HPII (katE)
3. 8 (S)-4-amino-5-oxopentanoate => 8 5-Aminolevulinic acid; enzyme: Glutamate-1-semialdehyde 2,1-aminomutase (hemL)
4. 8 5-Aminolevulinic acid => 4 Hydrogen Ion + 8 Water + 4 Porphobilinogen; enzyme: Delta-aminolevulinic acid dehydratase (hemB)
5. 4 Porphobilinogen + Water => 4 Ammonium + Hydroxymethylbilane; enzyme: Porphobilinogen deaminase (hemC)
6. Hydroxymethylbilane => Water + Uroporphyrinogen III; enzyme: Uroporphyrinogen-III synthase (hemD)
7. Uroporphyrinogen III + 4 Hydrogen Ion => 4 Carbon dioxide + Coproporphyrinogen III; enzyme: Uroporphyrinogen decarboxylase (hemE)
8. Coproporphyrinogen III + 2 Hydrogen Ion + Oxygen => 2 Water + 2 Carbon dioxide + Protoporphyrinogen IX; enzyme: Coproporphyrinogen-III oxidase, aerobic (hemF)
9. Protoporphyrinogen IX + 3 Oxygen => Protoporphyrin IX + 3 Hydrogen peroxide; enzyme: Protoporphyrinogen oxidase (hemG)
10. ferroheme b + Water + Farnesyl pyrophosphate => Heme O + Pyrophosphate; enzyme: Protoheme IX farnesyltransferase (cyoE)
11. Precorrin 2 + NAD <=> Sirohydrochlorin + NADH + 2 Hydrogen Ion; enzyme: Siroheme synthase (cysG)
12. Uroporphyrinogen I + 4 Hydrogen Ion => 4 Carbon dioxide + Coproporphyrinogen I; enzyme: Uroporphyrinogen decarboxylase (hemE)